Model showing proposed molecular steps of the Pep immune signal transduction pathway
Molecular Steps in the Immune Signaling Pathway Evoked by Plant Elicitor Peptides: Ca2+-Dependent Protein Kinases, Nitric Oxide, and Reactive Oxygen Species Are Downstream from the Early Ca2+ Signal. Yi Ma, et al. Plant Physiol. 2013 Nov;163(3):1459-1471. PMC3813664, F8

Model showing proposed molecular steps of the Pep immune signal transduction pathway. This pictorial model presents a schematic of proteins and signaling molecules (identified with letters a–j) involved in the proposed signal transduction cascade linking Pep perception by its cognate receptor PEPR to the induction of immune responses and activation of plant defense genes. The work presented in this report expands upon prior studies of plant immune responses to support a signaling cascade involving the following steps. a, Pep peptides bind to the extracellular leucine-rich repeat domain of the PEPR receptors; BAK1 contributes to Pep/PEPR signaling, probably as a coreceptor. b, There is a functional interaction between PEPR and FLS2 facilitated by an unknown mechanism (indicated by a question mark); BAK1 is also a coreceptor for FLS2. c, Pep perception by PEPR results in an increase in cytosolic , possibly due to a putative guanylyl cyclase activity of PEPR. d, Pep-dependent rise in cytosolic activates the cell membrane Ca2+-conducting CNGC2 channel. e, CNGC2-mediated cytosolic Ca2+ elevation results in Ca2+ binding to CPKs, CaM, and/or CML proteins. f, Ca2+ activation of CPKs results in increased expression of defense genes and activation of RBOHD and RBOHF, leading to the generation of , including superoxide and H2O2. g, can act as an antimicrobial compound or cell-to-cell signal and also has effects on defense gene expression. h, Ca2+/CaM or a CML protein can lead to generation by an unidentified -type enzyme (). can act as a cell-to-cell signal and also modulate defense gene expression. i, Ca2+/CaM or a CML protein can feedback on CNGC currents and prevent further activation by cyclic nucleotides (; ). j, Flagellin/FLS2 interaction leads to immune responses separately from Pep/PEPR signaling (but as noted above, there is a functional interaction between the two pathways). Experimental results included in this report probed steps of the Pep/PEPR immune signaling cascade using the following pharmacological agents and Arabidopsis genotypes. 1, The dnd1 mutant lacks a full-length CNGC2 polypeptide, which impairs Ca2+ influx into the cell. 2, The bak1-3 mutant was used to evaluate BAK1 involvement in flg22- and Pep-dependent Ca2+ elevation in aeq-expressing plants. The bak1-4 mutant was used to evaluate BAK1 involvement in Pep-dependent gene expression and bacterial growth suppression. Mutation of BAK1 compromised Pep-dependent Ca2+ elevation, gene expression, and immunization against growth of virulent bacteria. See “Materials and Methods” for information about bak1-3 and bak1-4 phenotypes. Effects of bak1-3 and bak1-4 mutations on flg22-dependent gene expression and immune signaling were reported by . 3, Null mutation of FLS2 affected both flg22- and Pep-dependent and generation. 4, Null mutation of PEPR1 impaired both pep- and flg22-dependent and generation. 5, Pep-dependent gene expression was impaired in the cpk5 cpk6 cpk11 triple null mutant (and by kinase inhibitors). Null mutation of these CPK genes also compromised the ability of Pep to immunize the plant against growth of virulent bacteria. The cpk5 cpk6 cpk11 triple null mutant also affects flg22 defense signaling. 6, Pep-dependent defense gene expression and immunization against virulent bacterial growth was compromised in the noa1 mutant, which lacks the ability to generate in response to external stimuli. Defense gene expression downstream from flg22 perception was affected by the noa1 mutation in a fashion similar to effects on Pep/PEPR signaling. 7, Pep-dependent defense gene expression and Pep-induced immunization of the plant against growth of virulent bacteria were compromised in the rbohD/rbohF double mutant. In contrast to Pep/PEPR signaling, the rbohD/rbohF double mutation did not affect flg22-dependent defense gene expression. 8, Application of W7 leads to increased expression of pathogen defense gene expression without Pep application; this could be due to W7 antagonism of CaM function, leading to increased CNGC currents at ambient levels of cyclic nucleotide. 9, Application of the GC inhibitor LY83538 impairs Pep-dependent defense gene expression. 10, Application of the cyclic nucleotide inhibitor results in increased expression of WRKY33 without Pep application; this might be due to an increase in ambient cell because breakdown of the cyclic nucleotide is impaired. 11, Application of the scavenger impairs Pep-dependent defense gene expression. 12, Application of the kinase inhibitor K252a impaired Pep-dependent defense gene expression, possibly due to inhibition of CPKs or other kinases involved in the signaling pathway. The kinase inhibitor K252a also blocks flg22 signaling (; ).

Automatic matches of the figure's words to Homo sapiens gene names (unchecked): PDE8B, PDE3B, PDE4B, PDE3A, PDE2A, BCR, BAK1, PDE7A, PDE4A, PDE6B, PDE10A, PDE1C, PDE11A, PDE9A, PDE1A, KRIT1, PDE1B, PDE8A, PDE4C, PAEP, PDE6A, PDE7B, PDE4D, PDE6C
